Sco-GEM: NAD Metabolism
Organism: Streptomyces coelicolor A3(2)
6 reactions and 4 genes.
The model file names no subsystems; reactions are grouped by the subsystem or pathway that their identifiers have in BiGG, VMH, KEGG or MetaCyc, so a group may be only a fragment of its pathway.

- Deamino-NAD+ + H2O => AMP + 2 H+ + Nicotinate D-ribonucleotide in the cytoplasm. Deaminido NAD diphosphatase (EC 3.6.1.22), encoded by 2SC3B6.10.
- H2O + Nicotinate D-ribonucleotide => nicotinate nucleoside + Phosphate in the cytoplasm. Nicotinate D-ribonucleotide phosphohydrolase (EC 3.1.3.5), encoded by SCD84.19.
- H+ + Nicotinate + alpha-D-Ribose 1-phosphate <=> nicotinate nucleoside + Phosphate in the cytoplasm. Purine-nucleoside phosphorylase (EC 2.4.2.1), encoded by SCK13.09c.
- ATP + Deamino-NAD+ + L-Glutamine + H2O => AMP + L-Glutamate + H+ + Nicotinamide adenine dinucleotide + Diphosphate in the cytoplasm. NAD synthase (glutamine-hydrolysing) (EC 6.3.5.1), encoded by SCO2238.
- H+ + Nicotinamide + alpha-D-Ribose 1-phosphate <=> Phosphate + N-Ribosylnicotinamide in the cytoplasm. Purine-nucleoside phosphorylase (EC 2.4.2.1), encoded by SCK13.09c.
- Phosphate + N-Ribosylnicotinamide <=> H2O + NMN in the cytoplasm. Adenosine kinase (EC 3.1.3.5), encoded by SCD84.19.

Genes: 2SC3B6.10, SCO2238, SCD84.19, SCK13.09c